Alterations in and the Role of the Th17/Treg Balance in Metabolic Diseases
The Alterations in and the Role of the Th17/Treg Balance in Metabolic Diseases. Siwen Zhang, et al. Front Immunol. 2021;12:678355. PMC8311559, F1

Th17/Treg balance regulated by the cytokine microenvironment and cellular metabolic signaling pathways. Naïve CD4+ T cells may differentiate into T helper cells (proinflammatory Th17 or anti-inflammatory Treg cells) according to specific cytokine profiles. Th17 cell differentiation can be induced by IL-6, IL-21, IL-23, IL-1β, and TGF-β. The proinflammatory cytokines IL-6, IL-21, and IL-23 activate STAT3 to induce RORC gene expression and stimulate T cells towards Th17 cell differentiation. RORγt promotes the expression of specific genes (e.g., CCR6, CD161, IL17a, IL17f, and IL23r) to maintain the phenotype and function of Th17 cells. mTOR is activated by PI3K/Akt signaling after T cell receptor activation and co-stimulation along with naïve T cells. mTOR stimulates HIF-1 to support glycolysis and is indispensable for driving the Th17 phenotype. Additionally, the fatty acid biosynthetic pathway has been shown to regulate Th17 cell differentiation and function. The reverse is true for Treg cell differentiation. IL-2 and TGF-β promote Treg cell differentiation during the development of Treg cells, for which Foxp3 is indispensable. AMPK inhibits mTOR activity and promotes Foxp3-induced OXPHOS and FAO, which allow Treg cells to produce ATP and to generate energy. TGF-β is a developmental factor shared by Th17 and Treg cells and its function is dependent on the coexisting cytokines. Th17, T helper 17; Treg, regulatory T; APC, antigen-presenting cell; IL, interleukin; TGF, transforming growth factor; TCR, T cell receptor; PPP, pentose phosphate pathway; PEP, phosphoenolpyruvate; Lac, lactate; Pyr, pyruvate; α-KG, alpha ketoglutarate; TCA, tricarboxylic acid; FA, fatty acid; PI3K, phosphatidylinositol 3-kinase; Akt, protein kinase B; STAT3, signal transducer and activator of transcription 3; RORγt, retinoid acid-related orphan receptor γt; mTOR, mammalian target of rapamycin; HIF-1, hypoxia inducible factor 1; Foxp3, forkhead box protein P3; AMPK, AMP-activated protein kinase; OXPHOS, oxidative phosphorylation; FAO, fatty acid oxidation.

Automatic matches of the figure's words to Homo sapiens gene names (unchecked): CD28, MTOR, STAT3, APC, IL1B, FOXP3
Automatic matches of the figure's words to Mus musculus gene names (unchecked): fa, Cd28, Mtor, Stat3, Apc, Foxp3
